Possible Homo sapiens genes, matched automatically to the figure's text: TRADD, CASP3, FADD, TAB2, TAB3

Caption: Ubiquitination of RIP1 is an early pro-survival checkpoint in TNF signaling. TNFR1 ligation triggers formation of a complex of TRADD, RIP1, TRAF2, cIAP1 and cIAP2 and the latter three enzymes catalyse the formation of K63-linked polyubiquitin chains on lysine 377 of RIP1. The K63-linked polyubiquitin chains form a docking site for proteins that contain a ubiquitin recognition motif such as TAB2, TAB3 and NEMO. These adaptor proteins recruit and activate the TAK1 and IKK complexes, which lead to phosphorylation and degradation of IκB. Formation of this complex on the ubiquitinated RIP1 prevents RIP1 from interacting with Caspase 8 and activating the apoptotic machinery. If the lysine 377 ubiquitin acceptor site of RIP1 is mutated or the E3 ligase enzymes cIAP1 and cIAP2 are degraded by treatment with SMAC mimetic or through TNFR2 ligation, non-ubiquitinated RIP1 rapidly forms a complex with Caspase 8 and turns on the apoptotic machinery. RIP1 and RIP3 are themselves substrates for Caspase 8, which may prevent them from triggering the alternate death pathway of programmed necrosis. If the activity of Caspase 8 is inhibited, RIP1 forms a complex with RIP3 and triggers cell death by necrosis, which is dependent on the kinase activity of RIP1 and RIP3. While binding of NEMO to ubiquitinated RIP1 is an important factor in this early pro-survival event, it remains unclear what contribution the binding of TAB2 and TAB3 or other proteins with a ubiquitin recognition domain might make in this pro-survival step. Similarly, it remains to be seen whether the TAK1 and IKK kinase complexes participate in a transcription-independent manner in this early pro-survival checkpoint, prior to long-term anti-death gene expression programs coming into effect.
Paper: Chronicles of a death foretold. Marie Anne O’Donnell, et al. Cell Cycle. ;9(6):1065-1071. PMC4114106, Figure 2
Pathway figure: Ubiquitination of RIP1 is an early pro-survival checkpoint in TNF signaling
